DDX18: innate immunity interactions
Curated in InnateDB. Organism: Homo sapiens.

APP interacts with DDX18 (physical association). protein array, PMID 21832049
RNF2 interacts with DDX18 (physical association). anti bait coimmunoprecipitation, epithelial cell, prostate gland, PMID 24457600; affinity chromatography technology, PMID 24457600
SUZ12 interacts with DDX18 (physical association). anti bait coimmunoprecipitation, epithelial cell, prostate gland, PMID 24457600; affinity chromatography technology, PMID 24457600